Membrane Transport Modulators
Mus musculus, Comparative Toxicogenomics Database, MeSH D049990

Interactions in context:
- Membrane Transport Modulators inhibits the reaction [Acetaminophen results in decreased expression of ATP5F1A protein] (PMID 34401974)

Effects on cell and tissue processes:
- Membrane Transport Modulators inhibits the reaction [Acetaminophen results in decreased aerobic respiration], in Liver, Hepatocytes, Cells, Cultured (PMID 34401974)
- Membrane Transport Modulators inhibits the reaction [Acetaminophen results in decreased cellular iron ion homeostasis], in Hepatocytes, Cell Line, Tumor (PMID 34401974)
- Membrane Transport Modulators inhibits the reaction [[Acetaminophen results in decreased cellular iron ion homeostasis] which results in increased abundance of Iron], in Hepatocytes, Cell Line, Tumor (PMID 34401974)
- Membrane Transport Modulators inhibits the reaction [Acetaminophen results in increased ferroptosis], in Hepatocytes, Cell Line, Tumor (PMID 34401974)
- Membrane Transport Modulators inhibits the reaction [Acetaminophen results in increased ferroptosis], in Liver, Hepatocytes, Cells, Cultured (PMID 34401974)
- Membrane Transport Modulators inhibits the reaction [Acetaminophen results in increased ferroptosis], in Liver (PMID 34401974)
- Membrane Transport Modulators inhibits the reaction [Acetaminophen results in increased intracellular sequestering of iron ion], in Hepatocytes, Cell Line, Tumor, Cytoplasm (PMID 34401974)
- Membrane Transport Modulators inhibits the reaction [Acetaminophen results in increased intracellular sequestering of iron ion], in Hepatocytes, Cell Line, Tumor, Mitochondria (PMID 34401974)
- Membrane Transport Modulators inhibits the reaction [Acetaminophen results in increased lipid metabolic process], in Hepatocytes, Cell Line, Tumor (PMID 34401974)
- Membrane Transport Modulators inhibits the reaction [[Acetaminophen results in increased lipid metabolic process] which results in increased abundance of Lipid Peroxides], in Hepatocytes, Cell Line, Tumor (PMID 34401974)
- [Membrane Transport Modulators affects response to paracetamol] which results in increased negative regulation of apoptotic DNA fragmentation, in Liver, Hepatocytes (PMID 34401974)
- Membrane Transport Modulators inhibits the reaction [Acetaminophen results in increased negative regulation of cell population proliferation], in Liver, Hepatocytes, Cells, Cultured (PMID 34401974)
- Membrane Transport Modulators inhibits the reaction [Acetaminophen results in increased negative regulation of mitochondrial membrane potential], in Hepatocytes, Cell Line, Tumor, Mitochondria (PMID 34401974)
- [Membrane Transport Modulators affects response to paracetamol] which results in increased negative regulation of necrotic cell death, in Liver, Hepatocytes (PMID 34401974)
- Membrane Transport Modulators inhibits the reaction [Acetaminophen results in increased positive regulation of apoptotic DNA fragmentation], in Liver, Hepatocytes (PMID 34401974)
- Membrane Transport Modulators inhibits the reaction [Acetaminophen results in increased positive regulation of protein homooligomerization], in Liver, Hepatocytes, Cells, Cultured (PMID 34401974)
- Membrane Transport Modulators inhibits the reaction [[Acetaminophen results in increased positive regulation of protein homooligomerization] which results in increased activity of VDAC1 protein], in Liver, Hepatocytes, Cells, Cultured (PMID 34401974)
- Membrane Transport Modulators inhibits the reaction [Acetaminophen results in increased positive regulation of reactive oxygen species biosynthetic process], in Hepatocytes, Cell Line, Tumor, Cytoplasm (PMID 34401974)
- Membrane Transport Modulators inhibits the reaction [Acetaminophen results in increased positive regulation of reactive oxygen species biosynthetic process], in Hepatocytes, Cell Line, Tumor, Mitochondria (PMID 34401974)
- [Membrane Transport Modulators results in decreased activity of TRPV3 protein] inhibits the reaction [Smoke promotes the reaction [Methacholine Chloride results in increased positive regulation of smooth muscle contraction]], in Bronchi, Muscle, Smooth (PMID 29658714)
- [Membrane Transport Modulators affects response to paracetamol] inhibits the reaction [4-hydroxy-2-nonenal results in increased protein modification process], in Liver, Hepatocytes (PMID 34401974)
- Membrane Transport Modulators inhibits the reaction [Acetaminophen promotes the reaction [4-hydroxy-2-nonenal results in increased protein modification process]], in Liver, Hepatocytes (PMID 34401974)
- Membrane Transport Modulators affects response to paracetamol, in Liver (PMID 34401974)
- Membrane Transport Modulators affects response to paracetamol, in Hepatocytes, Cell Line, Tumor (PMID 34401974)
- [Membrane Transport Modulators affects response to paracetamol] which results in increased abundance of Adenosine Triphosphate, in Liver (PMID 34401974)
- [Membrane Transport Modulators affects response to paracetamol] which results in increased abundance of Cardiolipins, in Liver (PMID 34401974)
- [Membrane Transport Modulators affects response to paracetamol] which results in increased abundance of Ceramides, in Liver (PMID 34401974)
- [Membrane Transport Modulators affects response to paracetamol] which results in increased expression of COX1 protein, in Liver (PMID 34401974)
- [Membrane Transport Modulators affects response to paracetamol] which results in increased expression of NDUFB8 protein, in Liver (PMID 34401974)
- [Membrane Transport Modulators affects response to paracetamol] which results in increased expression of SDHB protein, in Liver (PMID 34401974)
- [Membrane Transport Modulators affects response to paracetamol] which results in increased expression of SMPD1 mRNA, in Hepatocytes, Cell Line, Tumor (PMID 34401974)
- [Membrane Transport Modulators affects response to paracetamol] which results in increased expression of TAZ mRNA, in Hepatocytes, Cell Line, Tumor (PMID 34401974)
- [Membrane Transport Modulators affects response to paracetamol] which results in increased expression of UQCRC2 protein, in Liver (PMID 34401974)
